Hemoglobin subunit delta (gene HBD, UniProt P02042, HMDBP08651, locus 11p15.5); also called Delta-globin, Hemoglobin delta chain

Organism: Homo sapiens
General function: Involved in iron ion binding
Specific function: Involved in oxygen transport from the lung to the various peripheral tissues
Domains: Globin (PF00042)

Associated metabolites:
Heme; Oxygen

Gene Ontology:
Component: macromolecular complex; protein complex; hemoglobin complex
Function: ion binding; cation binding; metal ion binding; binding; transition metal ion binding; iron ion binding; heme binding; oxygen binding
Process: establishment of localization; transport; gas transport; oxygen transport

References:
PMID 15489334, PMID 18083107, PMID 7438204, PMID 16370491, PMID 680638, PMID 5956309, PMID 5678016, PMID 5824070, PMID 4995018, PMID 4850239, PMID 1148221, PMID 952968, PMID 7129931, PMID 6629825, PMID 6629826, PMID 6469695, PMID 6548205, PMID 2869009, PMID 3841531, PMID 2477064, PMID 1742490, PMID 1787103, PMID 1802883, PMID 2066116, PMID 8364213, PMID 8330984, PMID 8401543, PMID 7713748, PMID 8537235, PMID 9101295, PMID 11939506, PMID 12402333, PMID 15921167, PMID 16370490, PMID 17145605